# Benoxacor
KEGG compound C10964

## Properties
Formula: C11H11Cl2NO2
Exact mass: 259.0167
Mol weight: 260.11

## Classification
Pesticides > Pesticides > Herbicides > Others

## Cross-references
CAS: 98730-04-2
PubChem: 13147
NIKKAJI: J438.573J
